Reaction: a 1,2-diacyl-3-O-(beta-D-glucopyranosyl)-sn-glycerol = 1,2-Diacyl-3-beta-D-galactosyl-sn-glycerol
Mass and charge balanced.
Compounds:
- a 1,2-diacyl-3-O-(beta-D-glucopyranosyl)-sn-glycerol (MNXM726129; chebi:75799), C11H16O10*2, charge 0, SMILES [*]C(=O)OC[C@H](CO[C@@H]1O[C@H](CO)[C@@H](O)[C@H](O)[C@H]1O)OC([*])=O
- 1,2-Diacyl-3-beta-D-galactosyl-sn-glycerol (MNXM741360; keggC:C03692), C11H16O10*2, charge 0, SMILES [*]C(=O)OC[C@H](CO[C@@H]1O[C@H](CO)[C@H](O)[C@H](O)[C@H]1O)OC([*])=O

The same reaction in each source database:
- KEGG: 3-D-Glucosyl-1,2-diacylglycerol <=> 1,2-Diacyl-3-beta-D-galactosyl-sn-glycerol

Names: 1,2-diacyl-3-O-(beta-D-glucopyranosyl)-sn-glycerol 4-epimerase; monoglucosyldiacylglycerol epimerase
EC numbers: 5.1.3.34 (monoglucosyldiacylglycerol epimerase)
Source identifiers: KEGG R11080
MetaNetX MNXR150991
